Paraldehyde
Rattus norvegicus, Comparative Toxicogenomics Database, MeSH D010242

Interactions in context:
- Paraldehyde promotes the reaction [Pilocarpine results in increased expression of BDNF mRNA] (PMID 11259499)
